(R)-pantothenate biosynthesis in Francisella tularensis subsp. mediasiatica (strain FSC147)

Class: Cofactor biosynthesis

Sub-pathway: (R)-pantoate from 3-methyl-2-oxobutanoate
Step 1 of 2: 3-methyl-2-oxobutanoate hydroxymethyltransferase, gene panB (FTM_0635), UniProt B2SFS9, EC 2.1.2.11
  (6R)-5,10-methylene-5,6,7,8-tetrahydrofolate + 3-methyl-2-oxobutanoate + H2O = 2-dehydropantoate + (6S)-5,6,7,8-tetrahydrofolate [RHEA:11824]
  Cofactors: Mg(2+)
  Location: Cytoplasm
  Function: Catalyzes the reversible reaction in which hydroxymethyl group from 5,10-methylenetetrahydrofolate is transferred onto alpha-ketoisovalerate to form ketopantoate.
  Evidence for the pathway: by sequence model

Sub-pathway: (R)-pantothenate from (R)-pantoate and beta-alanine
Step 1 of 1: Pantothenate synthetase, gene panC (FTM_0634), UniProt B2SFS8, EC 6.3.2.1
  (R)-pantoate + beta-alanine + ATP = (R)-pantothenate + AMP + diphosphate + H(+) [RHEA:10912]
  Location: Cytoplasm
  Evidence for the pathway: by sequence model
